SQSTM1: innate immunity interactions
Curated in InnateDB. Organism: Homo sapiens.

- ACVR1 interacts with SQSTM1 (physical association). luminescence based mammalian interactome mapping, kidney cell line, PMID 15761153; coimmunoprecipitation, PMID 15761153
- BAG3 interacts with SQSTM1 (physical association). coimmunoprecipitation, fibroblast, lung, PMID 19931284; affinity chromatography technology, PMID 19229298; anti bait coimmunoprecipitation, PMID 19229298; affinity chromatography technology, PMID 23824909
- BMPR1B physically interacts with SQSTM1 (physical interaction). luminescence based mammalian interactome mapping, kidney cell line, PMID 15761153; coimmunoprecipitation, PMID 15761153
- CAMK2B physically interacts with SQSTM1 (physical interaction). pull down, epithelial cell, kidney cell line, PMID 14702098
- CAMK2D physically interacts with SQSTM1 (physical interaction). pull down, epithelial cell, kidney cell line, PMID 14702098
- Complex of 3 interactors (physical association). anti bait coimmunoprecipitation, PMID 11755531
- Complex of 3 interactors (physical association). anti tag coimmunoprecipitation, epithelial cell, liver cancer cell, PMID 15870274
- Complex of 3 interactors (physical association). anti tag coimmunoprecipitation, kidney cell line, PMID 10356400
- Complex of 3 interactors (physical association). anti tag coimmunoprecipitation, kidney cell line, PMID 10747026
- Complex of 3 interactors (physical association). anti tag coimmunoprecipitation, kidney cell line, PMID 11244088
- Complex of 3 interactors (physical association). anti tag coimmunoprecipitation, kidney cell line, PMID 12813044
- Complex of 3 interactors (physical association). anti tag coimmunoprecipitation, liver cancer cell, PMID 10747026
- Complex of 3 interactors (physical association). coimmunoprecipitation, kidney cell line, PMID 16252010
- Complex of 4 interactors (physical association). anti tag coimmunoprecipitation, liver cancer cell, PMID 15870274
- ERCC2 physically interacts with SQSTM1 (physical interaction). anti tag coimmunoprecipitation, PMID 8652557
- ERCC5 physically interacts with SQSTM1 (physical interaction). anti tag coimmunoprecipitation, PMID 8652557
- FKBP14 physically interacts with SQSTM1 (physical interaction). pull down, epithelial cell, kidney cell line, PMID 14702098
- GABARAP physically interacts with SQSTM1 (physical interaction). anti tag coimmunoprecipitation, epithelial cell, cervical cancer cell line, PMID 17580304; gst pull down, PMID 17580304
- GABARAPL1 interacts with SQSTM1 (physical association). pull down, epithelial cell, embryonic kidney cell line, PMID 19250911; affinity chromatography technology, PMID 20562859; pull down, epithelial cell, embryonic kidney cell line, PMID 23022382; affinity chromatography technology, PMID 19250911; affinity chromatography technology, PMID 21691068
- GABARAPL1 physically interacts with SQSTM1 (physical interaction). anti tag coimmunoprecipitation, epithelial cell, cervical cancer cell line, PMID 17580304; gst pull down, PMID 17580304; two hybrid, PMID 16189514; two hybrid, PMID 21617041
- GABARAPL2 interacts with SQSTM1 (physical association). two hybrid, PMID 19250911; pull down, epithelial cell, embryonic kidney cell line, PMID 19250911; affinity chromatography technology, PMID 20562859; pull down, epithelial cell, embryonic kidney cell line, PMID 23022382; affinity chromatography technology, PMID 19250911; affinity chromatography technology, PMID 21460636; two hybrid, PMID 21900206; affinity chromatography technology, PMID 24582747; tandem affinity purification, PMID 24089205
- GABARAPL2 physically interacts with SQSTM1 (physical interaction). anti tag coimmunoprecipitation, epithelial cell, cervical cancer cell line, PMID 17580304; gst pull down, PMID 17580304; two hybrid, PMID 16189514; two hybrid, PMID 21900206; two hybrid, PMID 19250911
- Gbp5 interacts with SQSTM1 (physical association; Gbp5 dna). anti tag coimmunoprecipitation, epithelial cell, embryonic kidney cell line, PMID 21551061
- IKBKG interacts with SQSTM1 (physical association). anti bait coimmunoprecipitation, T cell, T-lymphocyte cell line, PMID 16874300
- Keap1 interacts with SQSTM1 (physical association). pull down, epithelial cell, embryonic kidney cell line, PMID 20378532; anti tag coimmunoprecipitation, PMID 20173742
- MAP1LC3B interacts with SQSTM1 (physical association). two hybrid, PMID 19250911; pull down, epithelial cell, embryonic kidney cell line, PMID 19250911; pull down, PMID 20452972; affinity chromatography technology, PMID 20562859; two hybrid, PMID 20010802; pull down, epithelial cell, embryonic kidney cell line, PMID 23022382; affinity chromatography technology, PMID 19250911; affinity chromatography technology, PMID 23333919; two hybrid, PMID 21900206; affinity chromatography technology, PMID 24023838; affinity chromatography technology, PMID 24582747; tandem affinity purification, PMID 24089205
- MAP1LC3B physically interacts with SQSTM1 (physical interaction). anti tag coimmunoprecipitation, epithelial cell, cervical cancer cell line, PMID 17580304; gst pull down, PMID 17580304; isothermal titration calorimetry, PMID 20010802; two hybrid, PMID 16169070; two hybrid, PMID 21900206; two hybrid, PMID 19250911; two hybrid, PMID 20010802; pull down, PMID 20010802; pull down, PMID 24582747; two hybrid, PMID 25007327
- MAP1LC3C interacts with SQSTM1 (physical association). pull down, epithelial cell, embryonic kidney cell line, PMID 19250911; pull down, epithelial cell, embryonic kidney cell line, PMID 23022382; affinity chromatography technology, PMID 19250911
- MAPK1 physically interacts with SQSTM1 (physical interaction). coimmunoprecipitation, kidney cell line, PMID 16517408; pull down, PMID 16517408
- MAPK3 physically interacts with SQSTM1 (physical interaction). coimmunoprecipitation, kidney cell line, PMID 16517408; pull down, PMID 16517408; pull down, PMID 20154642
- MAPT physically interacts with SQSTM1 (physical interaction). anti tag coimmunoprecipitation, kidney cell line, PMID 15953362
- MBP physically interacts with SQSTM1 (physical interaction). pull down, epithelial cell, kidney cell line, PMID 14702098
- MEIS2 physically interacts with SQSTM1 (physical interaction). pull down, epithelial cell, kidney cell line, PMID 14702098
- PDE4A interacts with SQSTM1 (physical association). anti tag coimmunoprecipitation, epithelial cell, cervical cancer cell line, PMID 20600853; affinity chromatography technology, PMID 20600853
- PTPRJ physically interacts with SQSTM1 (physical interaction). gst pull down, PMID 9115287
- Phosphorylation of PTPRJ by SQSTM1 (phosphorylation; SQSTM1 as enzyme, PTPRJ as enzyme target). protein kinase assay, PMID 9115287
- RAD23A interacts with SQSTM1 (physical association). pull down, T cell, embryonic kidney cell line, PMID 16189514; affinity chromatography technology, PMID 16189514; affinity chromatography technology, PMID 19013454
- RELN physically interacts with SQSTM1 (physical interaction). pull down, epithelial cell, kidney cell line, PMID 14702098
- RIPK1 interacts with SQSTM1 (physical association). anti bait coimmunoprecipitation, embryonic kidney cell line, PMID 19850933; affinity chromatography technology, PMID 10356400
- RIPK1 physically interacts with SQSTM1 (physical interaction). affinity chromatography technology, PMID 10356400; anti tag coimmunoprecipitation, kidney cell line, PMID 10356400; coimmunoprecipitation, kidney cell line, PMID 10356400; pull down, PMID 10356400
- SMAD1 physically interacts with SQSTM1 (physical interaction). luminescence based mammalian interactome mapping, kidney cell line, PMID 15761153; coimmunoprecipitation, PMID 15761153
- SMAD2 interacts with SQSTM1 (physical association). luminescence based mammalian interactome mapping, kidney cell line, PMID 15761153; coimmunoprecipitation, PMID 15761153
- SMAD3 interacts with SQSTM1 (physical association). coimmunoprecipitation, epithelial cell, embryonic kidney cell line, PMID 21988832; affinity chromatography technology, PMID 21988832
- SMAD3 interacts with SQSTM1 (physical association). luminescence based mammalian interactome mapping, kidney cell line, PMID 15761153; two hybrid, PMID 21988832; coimmunoprecipitation, PMID 15761153
- SMAD4 physically interacts with SQSTM1 (physical interaction). luminescence based mammalian interactome mapping, kidney cell line, PMID 15761153; coimmunoprecipitation, PMID 15761153
- SMURF1 interacts with SQSTM1 (physical association). luminescence based mammalian interactome mapping, kidney cell line, PMID 15761153; coimmunoprecipitation, PMID 15761153
- SPRED2 interacts with SQSTM1 (physical association). coimmunoprecipitation, epithelial cell, neuroblastoma cell line, PMID 19822672; affinity chromatography technology, PMID 19822672
- SQSTM1 interacts with GABARAP (physical association). pull down, epithelial cell, embryonic kidney cell line, PMID 19250911; affinity chromatography technology, PMID 20562859; pull down, epithelial cell, embryonic kidney cell line, PMID 23022382; affinity chromatography technology, PMID 19250911; affinity chromatography technology, PMID 24582747; tandem affinity purification, PMID 24089205
- SQSTM1 interacts with Gria1 (physical association). anti tag coimmunoprecipitation, epithelial cell, embryonic kidney cell line, PMID 19004011
- SQSTM1 interacts with Gria2 (physical association). anti tag coimmunoprecipitation, epithelial cell, embryonic kidney cell line, PMID 19004011
- SQSTM1 interacts with Gria3 (physical association). anti tag coimmunoprecipitation, epithelial cell, embryonic kidney cell line, PMID 19004011
- SQSTM1 interacts with KEAP1 (physical association). coimmunoprecipitation, epithelial cell, hepatoma cell line, PMID 20173742; anti tag coimmunoprecipitation, epithelial cell, embryonic kidney cell line, PMID 20378532; coimmunoprecipitation, epithelial cell, embryonic kidney cell line, PMID 20378532; pull down, PMID 20452972; anti tag coimmunoprecipitation, epithelial cell, cervical cancer cell line, PMID 20452972; affinity chromatography technology, PMID 19615732; affinity chromatography technology, PMID 20452972; affinity chromatography technology, PMID 20421418; affinity chromatography technology, PMID 20495340; affinity chromatography technology, PMID 20378532; affinity chromatography technology, PMID 21482715; affinity chromatography technology, PMID 23117207; affinity chromatography technology, PMID 23242280; affinity chromatography technology, PMID 24011591; affinity chromatography technology, PMID 24322982; affinity chromatography technology, PMID 23795962
- SQSTM1 interacts with MALT1 (physical association). anti bait coimmunoprecipitation, PMID 16874300; anti tag coimmunoprecipitation, PMID 16874300; affinity chromatography technology, PMID 16874300
- SQSTM1 interacts with MAP1LC3A (physical association). pull down, epithelial cell, embryonic kidney cell line, PMID 19250911; affinity chromatography technology, PMID 20562859; affinity chromatography technology, PMID 18653543; affinity chromatography technology, PMID 20061800; affinity chromatography technology, PMID 21628531; pull down, epithelial cell, embryonic kidney cell line, PMID 23022382; affinity chromatography technology, PMID 16286508; affinity chromatography technology, PMID 20204693; affinity chromatography technology, PMID 21045561; affinity chromatography technology, PMID 19250911; affinity chromatography technology, PMID 17580304; affinity chromatography technology, PMID 21460636; affinity chromatography technology, PMID 22963397; affinity chromatography technology, PMID 23239879; affinity chromatography technology, PMID 23459205; anti tag coimmunoprecipitation, epithelial cell, cervical cancer cell line, PMID 16286508; affinity chromatography technology, PMID 23989536; affinity chromatography technology, PMID 24998849
- SQSTM1 interacts with MAPK1 (physical association). anti bait coimmunoprecipitation, epithelial cell, cervical cancer cell line, PMID 18296712; affinity chromatography technology, PMID 20974803
- SQSTM1 interacts with Map3k3 (physical association). anti tag coimmunoprecipitation, epithelial cell, embryonic kidney cell line, PMID 19903815
- SQSTM1 interacts with NFE2L2 (transcriptional regulation). chromatin immunoprecipitation assay, epithelial cell, cervical cancer cell line, PMID 20452972
- SQSTM1 interacts with NOD2 (physical association). anti tag coimmunoprecipitation, epithelial cell, embryonic kidney cell line, PMID 23437331; affinity chromatography technology, PMID 23437331
- SQSTM1 interacts with PRKCZ (physical association). anti bait coimmunoprecipitation, embryonic kidney cell line, PMID 19850933; affinity chromatography technology, PMID 10747026; affinity chromatography technology, PMID 11755531; affinity chromatography technology, PMID 15870274; affinity chromatography technology, PMID 23023376; affinity chromatography technology, PMID 20979579; affinity chromatography technology, PMID 20974803
- SQSTM1 interacts with Spred2 (physical association). anti tag coimmunoprecipitation, epithelial cell, embryonic kidney cell line, PMID 19822672
- SQSTM1 interacts with TRAF6 (physical association). anti tag coimmunoprecipitation, PMID 16874300; anti bait coimmunoprecipitation, PMID 16874300; affinity chromatography technology, PMID 10747026; affinity chromatography technology, PMID 19201866; affinity chromatography technology, PMID 15340068; affinity chromatography technology, PMID 15870274; affinity chromatography technology, PMID 16874300; affinity chromatography technology, PMID 23017601; affinity chromatography technology, PMID 23911927; affinity chromatography technology, PMID 20974803; anti tag coimmunoprecipitation, PMID 17389358
- SQSTM1 physically interacts with AJUBA (physical interaction). anti tag coimmunoprecipitation, kidney cell line, PMID 15870274; two hybrid, PMID 15870274
- SQSTM1 physically interacts with CAMK2A (physical interaction). pull down, epithelial cell, kidney cell line, PMID 14702098
- SQSTM1 physically interacts with CAMK2G (physical interaction). pull down, epithelial cell, kidney cell line, PMID 14702098
- SQSTM1 physically interacts with ERCC3 (physical interaction). two hybrid, PMID 8652557; anti tag coimmunoprecipitation, epithelial cell, cervical cancer cell line, PMID 8652557
- SQSTM1 physically interacts with HSPA8 (physical interaction). pull down, epithelial cell, kidney cell line, PMID 14702098
- SQSTM1 physically interacts with LCK (physical interaction). gst pull down, PMID 8650207; pull down, PMID 8650207
- SQSTM1 physically interacts with MAP1LC3A (physical interaction). anti tag coimmunoprecipitation, epithelial cell, cervical cancer cell line, PMID 17580304; gst pull down, PMID 17580304; pull down, PMID 17580304; pull down, PMID 23459205
- SQSTM1 physically interacts with Map2k5 (physical interaction). gst pull down, PMID 12813044; anti tag coimmunoprecipitation, kidney cell line, PMID 12813044
- SQSTM1 physically interacts with NBR1 (physical interaction). two hybrid, PMID 12813044; anti tag coimmunoprecipitation, PMID 12813044; two hybrid, PMID 15802564; pull down, PMID 16861740
- SQSTM1 physically interacts with NCOR1 (physical interaction). pull down, epithelial cell, kidney cell line, PMID 14702098
- SQSTM1 physically interacts with NTRK1 (physical interaction). coimmunoprecipitation, kidney cell line, PMID 12471037
- SQSTM1 physically interacts with PRKCI (physical interaction). two hybrid, PMID 9566925; affinity chromatography technology, PMID 9566925; coimmunoprecipitation, epithelial cell, cervical cancer cell line, PMID 9566925; pull down, PMID 9566925; coimmunoprecipitation, PMID 12813044; pull down, PMID 12813044; pull down, PMID 16861740
- SQSTM1 physically interacts with PRKCZ (physical interaction). two hybrid, PMID 9566925; affinity chromatography technology, PMID 9566925; coimmunoprecipitation, epithelial cell, cervical cancer cell line, PMID 9566925; gst pull down, PMID 12887891; two hybrid, PMID 12813044; pull down, PMID 15143057; pull down, PMID 12887891
- SQSTM1 physically interacts with PSMD4 (physical interaction). gst pull down, PMID 15340068
- SQSTM1 physically interacts with RPS27A (physical interaction). ubiquitin binding, PMID 12857745; pull down, PMID 17389358; surface plasmon resonance, PMID 16007098
- SQSTM1 physically interacts with SQSTM1 (physical interaction). gst pull down, PMID 12887891; isothermal titration calorimetry, PMID 19931284; nuclear magnetic resonance, PMID 19931284; two hybrid, PMID 16169070; two hybrid, PMID 21900206; coimmunoprecipitation, PMID 12813044; two hybrid, PMID 15802564; pull down, PMID 21517082; pull down, PMID 19931284; pull down, PMID 12887891; two hybrid, PMID 12813044; pull down, PMID 16861740; pull down, PMID 21220506; pull down, PMID 24642144
- SQSTM1 physically interacts with SQSTM1 (physical interaction; SQSTM1 as self, SQSTM1 as self). gst pull down, PMID 12887891; isothermal titration calorimetry, PMID 19931284; nuclear magnetic resonance, PMID 19931284; two hybrid, PMID 16169070; two hybrid, PMID 21900206; coimmunoprecipitation, PMID 12813044; two hybrid, PMID 15802564; pull down, PMID 21517082; pull down, PMID 19931284; pull down, PMID 12887891; two hybrid, PMID 12813044; pull down, PMID 16861740; pull down, PMID 21220506; pull down, PMID 24642144
- SQSTM1 physically interacts with STXBP1 (physical interaction). pull down, epithelial cell, kidney cell line, PMID 14702098
- SQSTM1 physically interacts with TGFBR1 (physical interaction). luminescence based mammalian interactome mapping, kidney cell line, PMID 15761153; coimmunoprecipitation, PMID 15761153
- SQSTM1 physically interacts with TKT (physical interaction). pull down, epithelial cell, kidney cell line, PMID 14702098
- SQSTM1 physically interacts with UBC (physical interaction). pull down, PMID 12857745; protein array, PMID 19285159; pull down, PMID 19427866; pull down, PMID 19850743; two hybrid, PMID 21900206; pull down, PMID 19285159; unspecified method, PMID 19049332; pull down, PMID 15340068; pull down, PMID 19931284; unspecified method, PMID 18083707; pull down, PMID 15176995; pull down, PMID 21903097; two hybrid, PMID 8702753; pull down, PMID 23314748; pull down, PMID 24642144; pull down, PMID 25042851
- SQSTM1 physically interacts with ULK2 (physical interaction). pull down, epithelial cell, kidney cell line, PMID 14702098
- SQSTM1 physically interacts with YWHAZ (physical interaction). pull down, epithelial cell, kidney cell line, PMID 14702098
- TNFRSF1A physically interacts with SQSTM1 (physical interaction). coimmunoprecipitation, kidney cell line, PMID 10356400
- TRAF6 physically interacts with SQSTM1 (physical interaction). anti tag coimmunoprecipitation, kidney cell line, PMID 15870274; anti tag coimmunoprecipitation, liver cancer cell, PMID 10747026; anti tag coimmunoprecipitation, kidney cell line, PMID 18382763
- Ubiquitination reaction involving MAPT and SQSTM1 (ubiquitination; SQSTM1 as enzyme, MAPT as enzyme target). ubiquitination reaction, kidney cell line, PMID 15953362
- Ubiquitination reaction involving TRAF6 and SQSTM1 (ubiquitination; SQSTM1 as enzyme, TRAF6 as enzyme target). ubiquitination reaction, kidney cell line, PMID 16079148
- WDFY3 interacts with SQSTM1 (physical association). coimmunoprecipitation, fibroblast, PMID 20417604; affinity chromatography technology, PMID 20168092; affinity chromatography technology, PMID 20971078; affinity chromatography technology, PMID 24128730